MNXR151174: Sulfatide sulfohydrolase

Reaction: sulfate + a cerebroside = Sulfatide + H2O
Not balanced or not checked.
Compounds:
- sulfate (MNXM58; chebi:16189), O4S, charge -2, SMILES O=S(=O)([O-])[O-]
- a cerebroside (MNXM96917; metacycM:Cerebrosides), C10H17NO8*2, charge 0, SMILES [*]C(=O)N[C@@H](CO[C@@H]1O[C@H](CO)C(O)[C@H](O)[C@H]1O)[C@@H]([*])O
- Sulfatide (MNXM727408; keggC:C06125), C25H46NO11S*, charge 0, SMILES [*]C(=O)NC(CO[C@@H]1O[C@H](CO)[C@H](O)[C@H](OS(=O)(=O)O)[C@H]1O)C(O)/C=C/CCCCCCCCCCCCC
- H2O (WATER; mnx:WATER), H2O, charge 0, SMILES [H]O[H]
EC numbers: 3.1.6.1 (arylsulfatase (type I)); 3.1.6.8 (cerebroside-sulfatase)

The same reaction in each source database:
- ModelSEED rxn06798 (Sulfatide sulfohydrolase; Cerebroside-3-sulfate 3-sulfohydrolase; R04856): H2O + Sulfatide = Sulfate + H+ + Cerebroside
